KCND2: innate immunity interactions
Curated in InnateDB. Organism: Homo sapiens.

- DPP10 physically associates with KCND2 (physical association). coimmunoprecipitation, oocyte, PMID 15454437